MNXR157766: Glycogen phosphorylase 4 units

Reaction: Branching glycogen 4 units (MNXM1092602) + 4 phosphate (MNXM9) = 4 D-glucopyranose 1-phosphate (MNXM1364212)
Not balanced or not checked.
Compounds:
- Branching glycogen 4 units (MNXM1092602; biggM:bglyg4n)
- phosphate (MNXM9; chebi:43474), HO4P, charge -2, SMILES [H]OP(=O)([O-])[O-]
- D-glucopyranose 1-phosphate (MNXM1364212; chebi:57629), C6H11O9P, charge -2, SMILES O=P([O-])([O-])OC1O[C@H](CO)[C@@H](O)[C@H](O)[C@H]1O

The same reaction in each source database:
- BiGG GLCP4 (Glycogen phosphorylase 4 units): 4 D-Glucose 1-phosphate = 4 Phosphate + Branching glycogen  4 units
